Reaction: decanoyl-[acp]:NAD+ trans-2-oxidoreductase
KEGG reaction R04961

Equation
Decanoyl-[acp] + NAD+ <=> trans-Dec-2-enoyl-[acp] + NADH + H+

Compounds
* NAD+ (C00003, C21H28N7O14P2)
* NADH (C00004, C21H29N7O14P2)
* H+ (C00080, H)
* trans-Dec-2-enoyl-[acp] (C05754, C10H17OSR)
* Decanoyl-[acp] (C05755, C10H19OSR)

Substrate-product pairs
* NAD+ / NADH (RC00001)
* trans-Dec-2-enoyl-[acp] / Decanoyl-[acp] (RC00052)

Pathways
* Fatty acid biosynthesis (map00061)
* Metabolic pathways (map01100)
* Fatty acid metabolism (map01212)

Modules
* Fatty acid biosynthesis, elongation (M00083)

Enzymes
* enoyl-[acyl-carrier-protein] reductase (NADH) (EC 1.3.1.9)
* (EC 2.3.1.-)

Orthologs
* enoyl-[acyl-carrier protein] reductase I (fabI, K00208): Arabidopsis MOD1; E. coli fabI
* enoyl-[acyl-carrier protein] reductase / trans-2-enoyl-CoA reductase (NAD+) (fabV, ter, K00209)
* enoyl-[acyl-carrier protein] reductase II (fabK, K02371)
* fatty acid synthase, bacteria type (fas, K11533)
